Reaction: 2 5'-deoxyadenosine (MNXM1103313) + 2 an oxidized [2Fe-2S] ferredoxin (MNXM20146) + 2 L-methionine (MNXM738804) + a [glycine-cleavage complex H protein] N6-[(R)-lipoyl]-L-lysine (MNXM7712) + 2 an unsulfurated [sulfur carrier] (MNXM96151) = 2 S-adenosyl-L-methionine (MNXM1363767) + 2 a sulfurated [sulfur carrier] (MNXM162398) + 2 a reduced [2Fe-2S] ferredoxin (MNXM21524) + a [glycine-cleavage complex H protein] N6-octanoyl-L-lysine (MNXM97429)
Not balanced or not checked.
Compounds:
- 5'-deoxyadenosine (MNXM1103313; chebi:17319), C10H13N5O3, charge 0, SMILES C[C@H]1O[C@@H](N2C=NC3=C2N=CN=C3N)[C@H](O)[C@@H]1O
- an oxidized [2Fe-2S] ferredoxin (MNXM20146; metacycM:Oxidized-2Fe-2S-Ferredoxins), Fe2S2*8, charge 2, SMILES [*][*][Fe+3]1([*][*])[S-2][Fe+3]([*][*])([*][*])[S-2]1
- L-methionine (MNXM738804; chebi:57844), C5H11NO2S, charge 0, SMILES CSCC[C@H]([NH3+])C(=O)[O-]
- a [glycine-cleavage complex H protein] N6-[(R)-lipoyl]-L-lysine (MNXM7712; metacycM:PROTEIN-LIPOYLLYSINE), C14H24N2O2S2*2, charge 0, SMILES [*]N[C@@H](CCCCNC(=O)CCCC[C@H]1CCSS1)C([*])=O
- an unsulfurated [sulfur carrier] (MNXM96151; metacycM:Unsulfurated-Sulfur-Acceptors), H4*, charge 0, SMILES [H][*]([H])([H])[H]
- S-adenosyl-L-methionine (MNXM1363767; chebi:59789), C15H23N6O5S, charge 1, SMILES C[S+](CC[C@H]([NH3+])C(=O)[O-])C[C@H]1O[C@@H](N2C=NC3=C2N=CN=C3N)[C@H](O)[C@@H]1O
- a sulfurated [sulfur carrier] (MNXM162398; metacycM:Sulfurated-Sulfur-Acceptors), H4S*, charge 0, SMILES [H]S[*]([H])([H])[H]
- a reduced [2Fe-2S] ferredoxin (MNXM21524; metacycM:Reduced-2Fe-2S-Ferredoxins), Fe2S2*8, charge 1, SMILES [*][*][Fe+2]1([*][*])[S-2][Fe+3]([*][*])([*][*])[S-2]1
- a [glycine-cleavage complex H protein] N6-octanoyl-L-lysine (MNXM97429; metacycM:Octanoylated-Gcv-H), C14H26N2O2*2, charge 0, SMILES [*]N[C@@H](CCCCNC(=O)CCCCCCC)C([*])=O

The same reaction in each source database:
- MetaCyc: 2 S-adenosyl-L-methionine + a [glycine-cleavage complex H protein] N6-octanoyl-L-lysine + 2 a sulfurated [sulfur carrier] + 2 a reduced [2Fe-2S] ferredoxin => a [glycine-cleavage complex H protein] N6-[(R)-lipoyl]-L-lysine + 2 L-methionine + 2 5'-deoxyadenosine + 2 an unsulfurated [sulfur carrier] + 2 an oxidized [2Fe-2S] ferredoxin
- ModelSEED: 2 S-Adenosyl-L-methionine + Octanoylated-Gcv-H + 2 Reduced-2Fe-2S-Ferredoxins + 2 Sulfurated-Sulfur-Acceptors = 2 L-Methionine + 2 5'-Deoxyadenosine + 2 Oxidized-2Fe-2S-Ferredoxins + PROTEIN-LIPOYLLYSINE + 2 Unsulfurated-Sulfur-Acceptors

Names: lipoyl synthase
EC numbers: 2.8.1.8 (lipoyl synthase)
Source identifiers: MetaCyc RXN-14950, ModelSEED rxn41513
MetaNetX MNXR119029
